Reaction: 100 PSII reaction center P680 + Damaged PSII D1 protein = 100 PSII reaction center P680, excited + PSII D1 protein
Not balanced or not checked.
Compounds:
- PSII reaction center P680 (MNXM1093508; biggM:p680)
- Damaged PSII D1 protein (MNXM1094054; biggM:ps2d1_exc)
- PSII reaction center P680, excited (MNXM1093509; biggM:p680_exc)
- PSII D1 protein (MNXM1094053; biggM:ps2d1)

The same reaction in each source database:
- BiGG: PSII reaction center P680 + 0.01 Damaged PSII D1 protein = PSII reaction center P680, excited + 0.01 PSII D1 protein

Names: Photosystem II charge recombination

Source identifiers: BiGG PSIICRum
MetaNetX MNXR162377
